A drug

Properties
* Formula: C6452H9998N1702O1973S23
* Exact mass: 143626.7908
* Mol weight: 143714.16
* Type: Peptide
* Sequence: MPKINSFNYN DPVNDRTILY IKPGGCQEFY KSFNIMKNIW IIPERNVIGT TPQDFHPPTS LKNGDSSYYD PNYLQSDEEK DRFLKIVTKI FNRINNNLSG GILLEELSKA NPYLGNDNTP DNQFHIGDAS AVEIKFSNGS QHILLPNVII MGAEPDLFET NSSNISLRNN YMPSNHGFGS IAIVTFSPEY SFRFNDNSIN EFIQDPALTL MHELIHSLHG LYGAKGITTT CIITQQQNPL ITNRKGINIE EFLTFGGNDL NIITVAQYND IYTNLLNDYR KIASKLSKVQ VSNPQLNPYK DIFQEKYGLD KDASGIYSVN INKFDDILKK LYSFTEFDLA TKFQVKCRET YIGQYKYFKL SNLLNDSIYN ISEGYNINNL KVNFRGQNAN LNPRIIKPIT GRGLVKKIIR FCKNIVSVKG IRKSICIEIN NGELFFVASE NSYNDDNINT PKEIDDTVTS NNNYENDLDQ VILNFNSESA PGLSDEKLNL TIQNDAYIPK YDSNGTSDIE QHDVNELNVF FYLDAQKVPE GENNVNLTSS IDTALLEQPK IYTFFSSEFI NNVNKPVQAA LFVSWIQQVL VDFTTEANQK STVDKIADIS IVVPYIGLAL NIGNEAQKGN FKDALELLGA GILLEFEPEL LIPTILVFTI KSFLGSSDNK NKVIKAINNA LKERDEKWKE VYSFIVSNWM TKINTQFNKR KEQMYQALQN QVNAIKTIIE SKYNSYTLEE KNELTNKYDI KQIENELNQK VSIAMNNIDR FLTESSISYL MKLINEVKIN KLREYDENVK TYLLNYIIQH GSILGESQQE LNSMVTDTLN NSIPFKLSSY TDDKILISYF NKFFKRIKSS SVLNMRYKND KYVDTSGYDS NININGDVYK YPTNKNQFGI YNDKLSEVNI SQNDYIIYDN KYKNFSISFW VRIPNYDNKI VNVNNEYTII NCMRDNNSGW KVSLNHNEII WTLQDNAGIN QKLAFNYGNA NGISDYINKW IFVTITNDRL GDSKLYINGN LIDQKSILNL GNIHVSDNIL FKIVNCSYTR YIGIRYFNIF DKELDETEIQ TLYSNEPNTN ILKDFWGNYL LYDKEYYLLN VLKPNNFIDR RKDSTLSINN IRSTILLANR LYSGIKVKIQ RVNNSSTNDN LVRKNDQVYI NFVASKTHLF PLYADTATTN KEKTIKISSS GNRFNQVVVM NSVGNNCTMN FKNNNGNNIG LLGFKADTVV ASTWYYTHMR DHTNSNGCFW NFISEEHGWQ EK

Efficacy
* Skeletal muscle relaxant

Class
* Musculo-skeletal system agent
* DG02029  Muscle relaxant
* DG01696  Peripherally-acting muscle relaxant
* DG03117  Nondepolarizing neuromuscular blocking agent

This drug is TrenibotulinumtoxinE (JAN/USAN).
KEGG drug D13185
Also called: Botulin E; Boey (TN)

Classification
* Anatomical Therapeutic Chemical (ATC) classification > M MUSCULO-SKELETAL SYSTEM > M03 MUSCLE RELAXANTS > M03A MUSCLE RELAXANTS, PERIPHERALLY ACTING AGENTS > M03AX Other muscle relaxants, peripherally acting agents > M03AX01 Botulinum toxin
* Drug groups > Musculo-skeletal system agent > DG02029  Muscle relaxant > DG01696  Peripherally-acting muscle relaxant > DG03117  Nondepolarizing neuromuscular blocking agent > DG00772  Botulinum toxin
* New drug approvals in Europe [br08329.html] > European public assessment reports (EPAR) authorised medicine

Comment
* Treatment for the improvement in the appearance of glabellar lines
* ATC code: M03AX01
* Chemical structure group: DG00772
* Product (DG00772): D00783<JP/US> D02735<US> D11405<US> D08957<US> D10012<JP/US> D10949<US>

Cross-references
* CAS: 1350492-91-9
* PubChem: 519518035
